sirtinol
organism not stated, Comparative Toxicogenomics Database, MeSH C439060

Sirtinol results in decreased activity of protein:
- SIRT1 (PMID 17041012)

Interactions in context:
- [sirtinol binds to and results in decreased activity of SIRT1 protein] promotes the reaction [GCG protein results in increased acetylation of CRTC2 protein] (PMID 18849969)
- sirtinol binds to and results in decreased activity of SIRT1 protein (PMID 18849969)

Effects on cell and tissue processes:
- sirtinol affects negative regulation of histone deacetylase activity (PMID 23463510)
